Pathway: L-isoleucine biosynthesis
Organism: Campylobacter jejuni subsp. jejuni serotype O:6 (strain 81116 / NCTC 11828)

Class: Amino-acid biosynthesis

Sub-pathway: L-isoleucine from 2-oxobutanoate
Step 2 of 4: Ketol-acid reductoisomerase (NADP(+)), gene ilvC (C8J_0591), UniProt A8FL53, EC 1.1.1.86
  (2R)-2,3-dihydroxy-3-methylbutanoate + NADP(+) = (2S)-2-acetolactate + NADPH + H(+) [RHEA:22068]
  (2R,3R)-2,3-dihydroxy-3-methylpentanoate + NADP(+) = (S)-2-ethyl-2-hydroxy-3-oxobutanoate + NADPH + H(+) [RHEA:13493]
  Cofactors: Mg(2+)
  Function: Involved in the biosynthesis of branched-chain amino acids (BCAA). Catalyzes an alkyl-migration followed by a ketol-acid reduction of (S)-2-acetolactate (S2AL) to yield (R)-2,3-dihydroxy-isovalerate. In the isomerase reaction, S2AL is rearranged via a Mg-dependent methyl migration to produce 3-hydroxy-3-methyl-2-ketobutyrate (HMKB). In the reductase reaction, this 2-ketoacid undergoes a metal-dependent reduction by NADPH to yield (R)-2,3-dihydroxy-isovalerate.
  Evidence for the pathway: by sequence model
Step 3 of 4: Dihydroxy-acid dehydratase, gene ilvD (C8J_0012), UniProt A8FJH6, EC 4.2.1.9
  (2R)-2,3-dihydroxy-3-methylbutanoate => 3-methyl-2-oxobutanoate + H2O [RHEA:24809]
  (2R,3R)-2,3-dihydroxy-3-methylpentanoate => (S)-3-methyl-2-oxopentanoate + H2O [RHEA:27694]
  Cofactors: [2Fe-2S] cluster, Mg(2+)
  Evidence for the pathway: by sequence model
